Reaction: a thymine in DNA (MNXM1101161) + S-methyl-L-cysteine residue (MNXM728745) = an O4-methylthymine in DNA (MNXM167063) + [Protein]-L-cysteine (MNXM73306)
Not balanced or not checked.
Compounds:
- a thymine in DNA (MNXM1101161; metacycM:a-thymine-in-DNA), C10H12N2O11P2*2, charge -2, SMILES [*]OP(=O)([O-])OC[C@H]1O[C@@H](N2C=C(C)C(=O)NC2=O)C[C@@H]1OP(=O)([O-])O[*]
- S-methyl-L-cysteine residue (MNXM728745; chebi:82612), C4H7NOS*2, charge 0, SMILES [*]N[C@@H](CSC)C([*])=O
- an O4-methylthymine in DNA (MNXM167063; metacycM:CPD-19186), C11H14N2O11P2*2, charge -2, SMILES [*]OP(=O)([O-])OC[C@H]1O[C@@H](N2C=C(C)C(OC)=NC2=O)C[C@@H]1OP(=O)([O-])O[*]
- [Protein]-L-cysteine (MNXM73306; keggC:C02743), C4H6N2O2S*2, charge 0, SMILES [*]NC(=O)[C@H](CS)NC([*])=O

The same reaction in each source database:
- MetaCyc: an O4-methylthymine in DNA + a [protein]-L-cysteine => a thymine in DNA + a [protein]-S-methyl-L-cysteine

Names: methylated-DNA--[protein]-cysteine S-methyltransferase
EC numbers: 2.1.1.63 (methylated-DNA--[protein]-cysteine S-methyltransferase)
Source identifiers: MetaCyc RXN-17824
MetaNetX MNXR121185
